MNXR205747: reaction in the MetaNetX namespace

Reaction: [3-Methyl-2-Oxobutanoate Dehydrogenase (2-Methylpropanoyl-Transferring)] + H(+) + ATP = [3-Methyl-2-Oxobutanoate Dehydrogenase (2-Methylpropanoyl-Transferring)] Phosphate + ADP
Mass and charge balanced.
Compounds:
- [3-Methyl-2-Oxobutanoate Dehydrogenase (2-Methylpropanoyl-Transferring)] (MNXM1563742; vmhM:M00822), C4H6N2O3*2, charge 0, SMILES [*]NC(=O)[C@H](CO)NC([*])=O
- H(+) (MNXM1; mnx:PROTON), H, charge 1, SMILES [H+]
- ATP (MNXM3; chebi:30616), C10H12N5O13P3, charge -4, SMILES NC1=NC=NC2=C1N=CN2[C@@H]1O[C@H](COP(=O)([O-])OP(=O)([O-])OP(=O)([O-])[O-])[C@@H](O)[C@H]1O
- [3-Methyl-2-Oxobutanoate Dehydrogenase (2-Methylpropanoyl-Transferring)] Phosphate (MNXM1563743; vmhM:M00823), C4H7N2O6P*2, charge 0, SMILES [*]NC(=O)[C@H](COP(=O)(O)O)NC([*])=O
- ADP (MNXM40333; chebi:456216), C10H12N5O10P2, charge -3, SMILES NC1=NC=NC2=C1N=CN2[C@@H]1O[C@H](COP(=O)([O-])OP(=O)([O-])[O-])[C@@H](O)[C@H]1O

The same reaction in each source database:
- VMH HMR_9535: h + ATP + [3-Methyl-2-Oxobutanoate Dehydrogenase (2-Methylpropanoyl-Transferring)] => ADP + [3-Methyl-2-Oxobutanoate Dehydrogenase (2-Methylpropanoyl-Transferring)] Phosphate
